# Toreforant
KEGG drug group DG01866

Members:
D10735  Toreforant (USAN/INN)
D10736  Toreforant tartrate (USAN)
